Curated chemical-gene interactions, Comparative Toxicogenomics Database
Organism: Sus scrofa

Effects on cell and tissue processes:
- [Bungarotoxins affects metabolic process] which results in decreased abundance of the compound, in Serum (PMID 34343594)

Compound: vanillin (MeSH C100058)
